Possible mechanisms of action of BRB in esophageal cancer prevention
Suppression of Oxidative Stress and NFκB/MAPK Signaling by Lyophilized Black Raspberries for Esophageal Cancer Prevention in Rats. Ni Shi, et al. Nutrients. 2017 Apr;9(4):413. PMC5409752, F5

Possible mechanisms of action of BRB in esophageal cancer prevention. Upper figure, BRB modulates oxidative stress/antioxidant pathway; lower figure, BRB inhibits MAPK and NFκB activation. Arrows indicate activation and T-lines indicate inhibition. L-Arg: L-arginine; iNOS: inducible nitric oxide synthase; ONOO: Peroxynitrite; GSSG: glutathione disulfide; NADPH: nicotinamide adenine dinucleotide phosphate reduced form; GSH: hydroperoxides using glutathione; GR: glutathione reductase; ROS/RNS: reactive oxygen species and reactive nitrogen species; P: phosphorylation; MEK: mitogen-activated protein kinase kinase; MKK: mitogen-activated protein kinase kinase; Erk: extracellular-signal-regulated kinases; COX-2: cyclooxygenase 2; PGE2: prostaglandin E2.
